# PPDPF (pancreatic progenitor cell differentiation and proliferation factor)

Organism: Homo sapiens
Source: PhosphoSitePlus regulatory sites

Modified sites with a known effect (2):
- Y16 phosphorylation: SLVATHDyYRRRLGS | function: protein stabilization; molecular association, regulation | process: carcinogenesis, induced; cell growth, induced | protein binding: CK1A (induced) | PMID 37477088
- Y17 phosphorylation: LVATHDYyRRRLGST | function: protein stabilization; molecular association, regulation | process: carcinogenesis, induced; cell growth, induced | protein binding: CK1A (induced) | PMID 37477088

Protein type: Unknown function
UniProt: Q9H3Y8
